FLRT3 and TGF‐B/SMAD4 signalling: Impacts on apoptosis, autophagy and ion channels in supraventricular tachycardia
FLRT3 and TGF‐β/SMAD4 signalling: Impacts on apoptosis, autophagy and ion channels in supraventricular tachycardia. Yang Pang, et al. J Cell Mol Med. 2024 Apr;28(7). PMC10955158, F5

Mechanistic illustration of FLRT3 as a therapeutic target for SVT through the regulation of the ion channel remodelling and TGF‐β/SMAD4 signalling pathway

Text mining of the figure suggests these Homo sapiens genes: NODAL, ALK, FLRT3
